PIC2 (SGD:S000000855)
GO-CAM causal activity model. Organism: Saccharomyces cerevisiae S288C.

Annotated activities:
- PIC2 has copper ion transmembrane transporter activity [PMID 23846699]
- PIC2 acts in copper ion transmembrane transport [PMID 23846699]
- PIC2 acts in phosphate ion transmembrane transport [PMID 14756774]
- PIC2 acts in intracellular copper ion homeostasis [PMID 23846699]
- PIC2 has phosphate transmembrane transporter activity [PMID 14756774]
Other statements:
- PIC2 (located in mitochondrion) [PMID 24769239]